MNXR182271: RXN-7763.c.metaexp.DGDP_DGTP

Reaction: phytyl phosphate (MNXM12689) + dGTP (MNXM344) = dGDP (MNXM436) + phytyl diphosphate (MNXM741281)
Mass and charge balanced.
Compounds:
- phytyl phosphate (MNXM12689; chebi:75483), C20H39O4P, charge -2, SMILES C/C(=C\COP(=O)([O-])[O-])CCC[C@H](C)CCC[C@H](C)CCCC(C)C
- dGTP (MNXM344; chebi:61429), C10H12N5O13P3, charge -4, SMILES NC1=NC2=C(N=CN2[C@H]2C[C@H](O)[C@@H](COP(=O)([O-])OP(=O)([O-])OP(=O)([O-])[O-])O2)C(=O)N1
- dGDP (MNXM436; chebi:58595), C10H12N5O10P2, charge -3, SMILES NC1=NC2=C(N=CN2[C@H]2C[C@H](O)[C@@H](COP(=O)([O-])OP(=O)([O-])[O-])O2)C(=O)N1
- phytyl diphosphate (MNXM741281; chebi:75434), C20H39O7P2, charge -3, SMILES C/C(=C\COP(=O)([O-])OP(=O)([O-])[O-])CCC[C@H](C)CCC[C@H](C)CCCC(C)C
EC numbers: 2.7.4.-

The same reaction in each source database:
- ModelSEED rxn37297 (RXN-7763.c.metaexp.DGDP_DGTP): H+ + dGTP + phytolmonophosphate = dGDP + Phytyl diphosphate
- ModelSEED rxn37307 (RXN-7763.d.metaexp.DGDP_DGTP): H+ + dGTP + phytolmonophosphate = dGDP + Phytyl diphosphate
- ModelSEED rxn37317 (RXN-7763.e.metaexp.DGDP_DGTP): H+ + dGTP + phytolmonophosphate = dGDP + Phytyl diphosphate
